HGF/MET signaling pathway
When Inhibitor MET Biomarker: Postmortem or Initium Novum?. Daniel V.T. Catenacci. JCO Precis Oncol. 2019;3:PO.18.00359. PMC6463300, F1

The HGF/MET signaling pathway. Gene amplification, or increased gene dosage, leads to increased messenger RNA expression, which leads to exponential increase in the amount of MET protein receptor (green) expression at the membrane. This in turn yields constitutive activation of the MET receptors through autodimerization, independent of ligand presence or absence, and consequent downstream signaling cascade resulting in oncogenic phenotype. HGF/SF, hepatocyte growth factor/scatter factor (the only known ligand for the MET receptor).

Candidate Homo sapiens genes, from OCR of the figure and alias matching: HGF, SF, GAB1, GRB2, CRK, RAC1, RHO
